Etoricoxib
Rattus norvegicus, Comparative Toxicogenomics Database, MeSH D000077613

Interactions in context:
- Etoricoxib inhibits the reaction [Ifosfamide results in increased expression of PTGS2 protein] (PMID 17638016)
